Organism: Salmonella paratyphi B (strain ATCC BAA-1250 / SPB7)

Member: Phospho-N-acetylmuramoyl-pentapeptide-transferase, gene mraY (SPAB_00159), UniProt A9MZL6, EC 2.7.8.13
  UDP-N-acetyl-alpha-D-muramoyl-L-alanyl-gamma-D-glutamyl-meso-2,6-diaminopimeloyl-D-alanyl-D-alanine + di-trans,octa-cis-undecaprenyl phosphate = di-trans,octa-cis-undecaprenyl diphospho-N-acetyl-alpha-D-muramoyl-L-alanyl-D-glutamyl-meso-2,6-diaminopimeloyl-D-alanyl-D-alanine + UMP [RHEA:28386]
  Cofactors: Mg(2+)
  Location: Cell inner membrane; Multi-pass membrane protein
  Evidence for the pathway: by sequence model
Member: Biosynthetic peptidoglycan transglycosylase, gene mtgA (SPAB_04144), UniProt A9N776, EC 2.4.99.28
  [GlcNAc-(1->4)-Mur2Ac(oyl-L-Ala-gamma-D-Glu-L-Lys-D-Ala-D-Ala)](n)-di-trans,octa-cis-undecaprenyl diphosphate + beta-D-GlcNAc-(1->4)-Mur2Ac(oyl-L-Ala-gamma-D-Glu-L-Lys-D-Ala-D-Ala)-di-trans,octa-cis-undecaprenyl diphosphate = [GlcNAc-(1->4)-Mur2Ac(oyl-L-Ala-gamma-D-Glu-L-Lys-D-Ala-D-Ala)](n+1)-di-trans,octa-cis-undecaprenyl diphosphate + di-trans,octa-cis-undecaprenyl diphosphate + H(+) [RHEA:23708]
  Location: Cell inner membrane; Single-pass membrane protein
  Function: Peptidoglycan polymerase that catalyzes glycan chain elongation from lipid-linked precursors.
  Evidence for the pathway: by sequence model
Member: UDP-N-acetylglucosamine 1-carboxyvinyltransferase, gene murA (SPAB_04124), UniProt A9N756, EC 2.5.1.7
  phosphoenolpyruvate + UDP-N-acetyl-alpha-D-glucosamine = UDP-N-acetyl-3-O-(1-carboxyvinyl)-alpha-D-glucosamine + phosphate [RHEA:18681]
  Location: Cytoplasm
  Evidence for the pathway: by sequence model
Member: UDP-N-acetylmuramate--L-alanine ligase, gene murC (SPAB_00163), UniProt A9MZM0, EC 6.3.2.8
  UDP-N-acetyl-alpha-D-muramate + L-alanine + ATP = UDP-N-acetyl-alpha-D-muramoyl-L-alanine + ADP + phosphate + H(+) [RHEA:23372]
  Location: Cytoplasm
  Evidence for the pathway: by sequence model
Member: UDP-N-acetylglucosamine--N-acetylmuramyl-(pentapeptide) pyrophosphoryl-undecaprenol N-acetylglucosamine transferase, gene murG (SPAB_00162), UniProt A9MZL9, EC 2.4.1.227
  di-trans,octa-cis-undecaprenyl diphospho-N-acetyl-alpha-D-muramoyl-L-alanyl-D-glutamyl-meso-2,6-diaminopimeloyl-D-alanyl-D-alanine + UDP-N-acetyl-alpha-D-glucosamine = di-trans,octa-cis-undecaprenyl diphospho-[N-acetyl-alpha-D-glucosaminyl-(1->4)]-N-acetyl-alpha-D-muramoyl-L-alanyl-D-glutamyl-meso-2,6-diaminopimeloyl-D-alanyl-D-alanine + UDP + H(+) [RHEA:31227]
  Location: Cell inner membrane; Peripheral membrane protein; Cytoplasmic side
  Function: Cell wall formation. Catalyzes the transfer of a GlcNAc subunit on undecaprenyl-pyrophosphoryl-MurNAc-pentapeptide (lipid intermediate I) to form undecaprenyl-pyrophosphoryl-MurNAc-(pentapeptide)GlcNAc (lipid intermediate II).
  Evidence for the pathway: by sequence model

Pathway: peptidoglycan biosynthesis (cell wall biogenesis) in Salmonella paratyphi B (strain ATCC BAA-1250 / SPB7).
